A compound

[Properties]
- Formula: C8H14O3
- Exact mass: 158.0943
- Mol weight: 158.19

[Reactions]
- Ethyl (R)-3-hydroxyhexanoate + NADP+ <=> this compound + NADPH + H+ (R04105, EC 1.1.1.279)
- Ethyl (S)-3-hydroxyhexanoate + NADP+ <=> this compound + NADPH + H+ (R04106, EC 1.1.1.280)

Name of this compound: Ethyl 3-oxohexanoate
KEGG compound C02975
Also called: Ethyl butyrylacetate

[Cross-references]
- CAS: 3249-68-1
- PubChem: 5886
- ChEBI: 18119
- J-GLOBAL: J100.919B
